Organism: Homo sapiens

Regulation collected from pathway and interaction resources:
- SERPINC1 (Antithrombin-III) inhibits [this gene product] [Cui2007, HINT, HPRD, IntAct, SIGNOR, SPIKE, Wang; PMID 11927130, 15311268, 15311269, 16973611, 3800906, 7238875, 2013320, 28743742, 31030036, 17145710]
- F10 (Coagulation factor X) activates [this gene product] [BioGRID, HINT, SIGNOR, SPIKE, Wang; PMID 35114109, 35427420, 25769543]
- GGCX (Vitamin K-dependent gamma-carboxylase) activates [this gene product] [HPRD, SIGNOR; PMID 10556651, 3944102, 31226734]
- PROC (Vitamin K-dependent protein C) inhibits [this gene product] [HINT, HPRD, Wang; PMID 22535660, 2544585]
- SERPINA5 (Plasma serine protease inhibitor) inhibits [this gene product] [DIP, HINT, HPRD, SPIKE, Wang; PMID 18362344, 12878585]
- SERPIND1 (Heparin cofactor 2) inhibits [this gene product] [HINT, HPRD, SPIKE, Wang; PMID 12169660, 2760054]
- F10+F5 complex activates [this gene product] [SIGNOR; PMID 11983337]
- HNF4A (Hepatocyte nuclear factor 4-alpha) activates [this gene product] [SPIKE, Wang; PMID 12911579]
- PROS1 (Vitamin K-dependent protein S) inhibits [this gene product] [HPRD, Wang; PMID 12490286]
- SERPINA1 (Alpha-1-antitrypsin) inhibits [this gene product] [SIGNOR; PMID 17635716]
- Signalling regulators without a cited paper, each inhibits [this gene product]: A2M [SPIKE, Wang]; ZFHX3 [Wang]
- Signalling regulators without a cited paper, each activates [this gene product]: F13B [Cui2007, Wang]; FOXA2, PPARA, SP1, SP3 [Wang]; PRKACA, PRKCA [KEGG]
- HNF4A (Hepatocyte nuclear factor 4-alpha) induces transcription of [this gene product] [DoRothEA-A, ExTRI, GEREDB, PAZAR, TFactS, DoRothEA confidence A; PMID 12911579, 24038112]
- ELK1 (ETS domain-containing protein Elk-1) regulates transcription of [this gene product] [DoRothEA-reviews, DoRothEA confidence A; PMID 19687146]
- SP3 (Transcription factor Sp3) induces transcription of [this gene product] [ExTRI, GEREDB, RegNetwork, TFactS, TRED, DoRothEA confidence A; PMID 12911579]
- Small molecules without a cited paper, each acts on [this gene product]: 2733526, 387447 [CancerDrugsDB]
- Carboxylation at Glu49 by GGCX [SIGNOR; PMID 10556651]
- Carboxylation at Glu50 by GGCX [SIGNOR; PMID 10556651]
- Carboxylation at Glu57 by GGCX [SIGNOR; PMID 10556651]
- Carboxylation at Glu59 by GGCX [SIGNOR; PMID 10556651]
- Carboxylation at Glu62 by GGCX [SIGNOR; PMID 10556651]
- Carboxylation at Glu63 by GGCX [SIGNOR; PMID 10556651]
- Carboxylation at Glu68 by GGCX [SIGNOR; PMID 10556651]
- Carboxylation at Glu69 by GGCX [SIGNOR; PMID 10556651]
- Carboxylation at Glu72 by GGCX [SIGNOR; PMID 10556651]
- Carboxylation at Glu75 by GGCX [SIGNOR; PMID 10556651]
- Binding partners, no direction known: [this gene product] [HINT, HPRD; PMID 10051558, 10089309, 10210187, 10212123, 10387040, 10504391, 10543954, 10713516, 10739244, 10739913, 10761923, 10779411, 10956659, 11060016, 11292354, 11342132, 11493008, 11676542, 11731301, 11738570, 11884127, 11960487, 12169660, 12205081, 12570369, 12598231, 12657281, 12679024, 12742021, 12781189, 12800172, 12855810, 12855811, 12885234, 1304349, 1445905, 14523451, 15051174, 15075325, 15137772, 15152000, 15203151, 15252033, 15299700, 15299843, 15311268, 15311269, 15522303, 15548541, 15572256, 15658854, 1587268, 15890651, 15998637, 16201969, 16294249, 16374786, 16460939, 16480269, 16517159, 16533041, 16763681, 16895415, 16954215, 16962697, 16973611, 17001711, 17336062, 17341023, 17428793, 17636263, 17642517, 17685615, 17889527, 17901324, 17902081, 17955562, 18019535, 18250335, 18315550, 18362344, 1856869, 18854941, 18971322, 1920434, 19332154, 19371038, 1939071, 1942057, 19473969, 19520086, 19586901, 19656282, 19846563, 20156458, 20236938, 21536369, 21555542, 21555742, 21707111, 21715374, 22053189, 22366545, 22457833, 22535660, 22612268, 22618708, 22669903, 22726924, 22907907, 23223529, 23290007, 23467412, 23712263, 2374926, 23775088, 23951260, 24113284, 24128303, 24175584, 24311581, 24316004, 25268757, 25664608, 2583108, 26005532, 26270568, 26365066, 26469093, 26673709, 26762840, 27347732, 27566147, 27899589, 28363953, 28592490, 28837178, 29440720, 29684204, 30071045, 30357392, 31444378, 31457083, 31633354, 31792294, 32011145, 32358061, 33096052, 33108181, 33614235, 33864869, 34094158, 34596182, 34688666, 34861239, 35780129, 36457701, 37503836, 38730234, 7547884, 7574675, 7756983, 7853394, 7893672, 7947765, 7966150, 8071320, 8102368, 8136362, 8251938, 8272424, 8367461, 8376390, 8387813, 8637015, 8745399, 8868478, 8913620, 8939759, 9033393, 9108691, 9217260, 9232642, 9468142, 9521099, 9559654, 9578548, 9622548, 9724521, 9733491, 9772168]; IGFBP5 [HINT, HPRD; PMID 9528953, 9883900]; KNG1 [HINT, HPRD; PMID 12598231, 1652157]; SERPINB6 [HINT, HPRD; PMID 7548163, 8415716, 9851866]; SERPINE1 [HPRD, SPIKE; PMID 10543954, 16713569]; SERPINE2 [HINT, HPRD; PMID 22618708, 12106474]; TG [KEGG]

Intercellular roles and location: ecm regulator, extracellular, intracellular, secreted
SIGNOR pathways: Vitamin-K cycle

Target: F2
Identifier: P00734
Protein name: Prothrombin